MNXR107692: R02723

Reaction: 2 an oxidized adrenodoxin (MNXM1195) + (22R)-hydroxycholesterol (MNXM90173) + H2O (WATER) = 2 H(+) (MNXM1) + cholesterol (MNXM726122) + O2 (MNXM735438) + 2 a reduced  adrenodoxin (MNXM804)
Mass and charge balanced.
Compounds:
- an oxidized adrenodoxin (MNXM1195; metacycM:Oxidized-adrenal-ferredoxins), Fe2S2*8, charge 2, SMILES [*][*][Fe+3]1([*][*])[S-2][Fe+3]([*][*])([*][*])[S-2]1
- (22R)-hydroxycholesterol (MNXM90173; chebi:67237), C27H46O2, charge 0, SMILES CC(C)CC[C@@H](O)[C@@H](C)[C@H]1CC[C@H]2[C@@H]3CC=C4C[C@@H](O)CC[C@]4(C)[C@H]3CC[C@]12C
- H2O (WATER; mnx:WATER), H2O, charge 0, SMILES [H]O[H]
- H(+) (MNXM1; mnx:PROTON), H, charge 1, SMILES [H+]
- cholesterol (MNXM726122; chebi:16113), C27H46O, charge 0, SMILES CC(C)CCC[C@@H](C)[C@H]1CC[C@H]2[C@@H]3CC=C4C[C@@H](O)CC[C@]4(C)[C@H]3CC[C@]12C
- O2 (MNXM735438; chebi:15379), O2, charge 0, SMILES O=O
- a reduced  adrenodoxin (MNXM804; metacycM:Reduced-adrenal-ferredoxins), Fe2S2*8, charge 1, SMILES [*][*][Fe+2]1([*][*])[S-2][Fe+3]([*][*])([*][*])[S-2]1
EC numbers: 1.14.15.6 (cholesterol monooxygenase (side-chain-cleaving))

The same reaction in each source database:
- KEGG R02723: Cholesterol + Oxygen + 2 Reduced adrenal ferredoxin + 2 H+ <=> 22(R)-Hydroxycholesterol + H2O + 2 Oxidized adrenal ferredoxin
- MetaCyc RXN-7875: cholesterol + dioxygen + 2 a reduced  adrenodoxin + 2 H+ => (22R)-22-hydroxycholesterol + H2O + 2 an oxidized adrenodoxin
- ModelSEED rxn11562 (R02723): O2 + H+ + Cholesterol + 2 Reduced adrenodoxin = H2O + 22beta-Hydroxycholesterol + 2 Oxidized adrenodoxin
- ModelSEED rxn47997: O2 + 2 H+ + Cholesterol + 2 Reduced-adrenal-ferredoxins = H2O + 22beta-Hydroxycholesterol + 2 Oxidized-adrenal-ferredoxins
